Sv2a (MGI:MGI:1927139)
Organism: Mus musculus
Type: Gene Ontology causal activity model

Annotated activities:
- Sv2a acts causally upstream of or within chemical synaptic transmission [PMID 12687700]
- Sv2a acts causally upstream of or within intracellular calcium ion homeostasis [PMID 10624962]
Other statements:
- Sv2a (located in cell-cell junction (part of neuron; part of hippocampus)) [PMID 12074840]
- Sv2a (located in neuromuscular junction (part of tibial nerve; part of motor neuron)) [PMID 15713258]
- Sv2a (located in presynaptic active zone) [PMID 24035762]
- Sv2a (located in synapse) [PMID 10712642]
- Sv2a (located in synaptic vesicle) [PMID 12687700]